AIFM3: innate immunity interactions
Curated in InnateDB. Organism: Homo sapiens.

APP interacts with AIFM3 (physical association). protein array, PMID 21832049